Pathway figure: Endothelial nitric oxide synthase-derived nitric oxide synthesis
Paper: How to protect liver graft with nitric oxide. Hassen Ben Abdennebi, et al. World J Gastroenterol. 2011 Jun 28;17(24):2879-2889. PMC3129502, Figure 1
Candidate Homo sapiens genes, from OCR of the figure and alias matching: PRKAA1, PIK3R3, NOS3, PRKAA2, PRKAG3, PRKAG2, SGCB, PRKAB1, PIK3R4, PIK3CA, PIK3CB, PIK3CG, PLCG1, PIK3R6, PRKAG1, PLCG2, AKT1, MFAP1, PIK3R5, PRKAB2, PIK3CD, AKT3, AKT2

Caption: Endothelial nitric oxide synthase-derived nitric oxide synthesis. Shear stress leads to endothelial nitric oxide synthase (e-NOS) phosphorylation and through pathway involving phosphoinositide 3-kinase (PI3K) and Akt. Metabolic stress also phosphorylates e-NOS through the adenosine monophosphate kinase (AMPK) route. The coordination of signalling through these converging pathways allows for e-NOS activation. L-arginine is converted in the endothelium monolayer by the constitutive e-NOS to nitric oxide (NO) and L-citrulline. NO diffuses into both the vessel lumen and the vessel wall, thereby activating soluble guanylate cyclase (sGC) to produce cyclic guanosine monophosphate (cGMP) from guanosine 5’-triphosphate (GTP). NO in concert with cGMP involve tissue protection.
